Reaction: (1R)-Glutathionyl-(2R)-hydroxy-1,2-dihydronaphthalene = H(+) + (1S,2R)-naphthalene 1,2-oxide + glutathione
Mass and charge balanced.
Compounds:
- (1R)-Glutathionyl-(2R)-hydroxy-1,2-dihydronaphthalene (MNXM1103588; chebi:33993), C20H25N3O7S, charge 0, SMILES N[C@@H](CCC(=O)N[C@@H](CS[C@@H]1C2=CC=CC=C2C=C[C@H]1O)C(=O)NCC(=O)O)C(=O)O
- H(+) (MNXM1; mnx:PROTON), H, charge 1, SMILES [H+]
- (1S,2R)-naphthalene 1,2-oxide (MNXM2885; chebi:34001), C10H8O, charge 0, SMILES C1=CC=C2C(=C1)C=C[C@H]1O[C@@H]21
- glutathione (MNXM490899; chebi:57925), C10H16N3O6S, charge -1, SMILES [NH3+][C@@H](CCC(=O)N[C@@H](CS)C(=O)NCC(=O)[O-])C(=O)[O-]

The same reaction in each source database:
- KEGG: (1S,2R)-Naphthalene 1,2-oxide + Glutathione <=> (1R)-Glutathionyl-(2R)-hydroxy-1,2-dihydronaphthalene
- ModelSEED: GSH + (1S,2R)-Naphthalene epoxide = (1R)-Glutathionyl-(2R)-hydroxy-1,2-dihydronaphthalene

Names: (1R)-glutathionyl-(2R)-hydroxy-1,2-dihydronaphthalene glutathione-lyase (epoxide-forming); R07003; glutathione transferase
EC numbers: 2.5.1.18 (glutathione transferase)
Source identifiers: KEGG R07003, ModelSEED rxn04810
MetaNetX MNXR110716
